A compound

Properties:
- Formula: C3H7NO3
- Exact mass: 105.0426
- Mol weight: 105.09

Reactions:
- this compound <=> Pyruvate + Ammonia (R00223, EC 4.3.1.15)
- this compound <=> Cysteine (R02818)

Pathways:
- Bacterial chemotaxis (map02030)

This compound is Serine.
KEGG compound C00716
Also called: 2-Amino-3-hydroxypropionic acid; 3-Hydroxyalanine

Comment:
- D-Serine
- L-Serine

Cross-references:
- CAS: 302-84-1
- PubChem: 3982
- ChEBI: 17822
- NIKKAJI: J44.435I
